Inhibitor binding to topoisomerase II leading to infant leukaemia
Adverse outcome pathway 202, AOP-Wiki. Short name: topoisomerase II binding, infant leukaemia
OECD status: WPHA/WNT Endorsed

Abstract:
Infant leukaemia is a rare haematological disease (1 in 106 newborns, accounting for 10% of all childhood acute lymphoblastic leukaemias (ALL)) manifesting soon after birth (<1 year) and having a poor prognosis (Sanjuan-Pla et al 2015). Compared to the more frequent childhood leukaemia, infant leukaemia show distinct features:
- An early neonatal onset linked to its plausible origin as a ‘intrauterine developmental disease’ (Greaves 2015; Sanjuan-Pla et al 2015);
- Rearrangements of the mixed-lineage leukaemia (MLL; KMT2A) gene on the q23 band of chromosome 11, as the hallmark genetic abnormality (Joannides and Grimwade 2010);
- However, MLL is not the only translocation gene; for infant ALL, about 60-80% carry an MLL rearrangement (Sam et al.2012; Jansen et al.2007) and the percentage for infant (including youngs and middle age adults) acute myeloid leukaemia (AML) is about 40 %;
- The MLL rearrangement at an early stage of development; the likely target cells (still unidentified) are the hematopoietic stem and progenitor cells (HSPC) in fetal liver and/or earlier (mesenchymal) stem cells in embryonic mesoderm (Bueno et al 2009; Menendez et al 2009);
- The infant MLL-rearranged leukaemia carries less somatic mutations (1.3 vs 6.5/case) than the childhood disease (Andersson et al 2015; Dobbins et al 2013), pointing to the lack of a “second hit” and suggesting a “one big hit” origin.
Following these distinct features a Molecular Initiating Event (MIE), two Key Event (KE) and an Adverse Outcome (AO) were identified. The MIE was identified as " DNA topoisomerase II poisons (interfers with) topo II enzyme" and epidemiological studies suggest that exposure to topoisomerases II poisons may be involved in generation of the two KEs, DNA double strand break and MLL chromosomal rearrangement.
Overall, based on the available evidence, infant leukaemia pathogenesis originates from a single, severe hit to a target cell during early intrauterine development. Whereas the limited epidemiological studies do not allow any firm conclusion on a possible role for chemicals in infant leukaemia (Pombo-de-Oliveira et al 2006; Ferreira et al 2013), exposures to chemicals able to induce MLL rearrangements through topoisomerase II (TopoII) “poison”, particularly etoposide and other TopoII “poisons”, including some bioflavonoids, have been suggested as agents promoting the driving genetic oncogenic event. Experimental models for infant leukaemia have been developed, but a wholly satisfactory model reproducing the phenotype and latency is not yet available.
Nevertheless, the anticancer drug etoposide can be considered as a model chemical for DNA topoisomerase “poison”. Acute leukaemia is an adverse effect recorded in etoposide-treated patients, showing MLL rearrangements that are in many ways analogous to those in infant leukaemia (Bueno et al 2009; Joannides et al 2010, 2011). Therefore, the proposed AOP is supported by a number of convincing inferential evidences by means of using etoposide as a model compound to empirically support the linkage between the proposed molecular initiating event (MIE) and the adverse outcome (AO). In the meanwhile, this AOP identifies several knowledge gaps, the main ones being the identification of the initiating cell and the investigation of TopoII poisons in a robust model; thus, the present AOP may be modified in future on the basis of new evidence. The authors recognize that additional elements are limiting the strenght of this AOP. Although a strong empirical support exists for the direct link between the MIE and the DNA double strand break and between this KE and the MLL translocation, the empirical support for the indirect link between MLL translocation and the AO is mainly based on one chemical stressor and that essentiality data are also limited and difficult to generate. The biological plausibility for the KERs is considered high for the initial step but is only moderate for the final step because of the uncertainties associated with lack of knowledge in the final step of the disease and lack of appropriate models able to fully recapitulate the disease. The empirical support for the KERs is overall considered moderate, as the relevant data only exist for etoposide and evidence is mainly indirect and based on the evidence from the therapy associated acute myeloid leukaemia. Therefore, the overall biological plausibility is considered moderate and the empirical support is also moderate

Events in order:
1. Molecular initiating event: Binding to (interferes with) topoisomerase II enzyme [molecular level]
2. Key event: Increase, DNA double-strand breaks [molecular level]
3. Key event: MLL chromosomal translocation [cellular level]
4. Adverse outcome: Infant leukaemia [individual level]

Causal links:
- Binding to (interferes with) topoisomerase II enzyme -> Increase, DNA double-strand breaks (adjacent, evidence high)
- Increase, DNA double-strand breaks -> MLL chromosomal translocation (adjacent, evidence high)
- MLL chromosomal translocation -> Infant leukaemia (adjacent, evidence high)

Prototypical stressors: Etoposide (CAS 33419-42-0); Bioflavonoids; Chlorpyrifos (CAS 2921-88-2); etoposide quinone

Taxa (evidence): human (high)
Life stages: Embryo (high)
Sex: Unspecific (high)

Background:
Infant leukaemia (<1 year old) is a rare disease of developmental origin distinct from adult and childhood leukaemias which fit the classical two-hit cancer model. Both genetic and haematological studies indicate an in utero origin at an early phase of foetal development. Investigation of identical twin pairs with infant leukaemia provided evidence of in-utero transfer of leukemic cells from one twin to the other (Ford AM, 1993), and the in-utero origin of this cancer was confirmed by retrospective analyses of neonatal blood spots from affected infants (Gale KB, 1997). The high concordance rate for leukaemia in monozygotic twins and the short latency of the disease suggest that MLL rearrangement in fetal hematopoietic stem cells causes infant leukaemia (Nanya M, 2015). Rearrangements of the mixed lineage leukemia (MLL) gene producing abnormal fusion protein are the most frequent genetic/molecular hallmarks in infant B-cell ALL. In small epidemiological studies, mother/foetus pesticide exposure has been associated with infant leukaemia; however, strength of evidence and power of these studies are weak at best. Despite recent advances in the pathogenesis of pediatric leukemia, surrogate models such as in vitro, ex vivo or animals in vivo do not reproduce the human disease sufficiently and they suffer from difficulties in interpretation and extrapolation of findings and from the intrinsic limitation in cancer bio-assay design to cover relevant window of exposure. This adverse outcome pathway (AOP) is based substantially on an analogous disease – secondary acute leukaemia caused by etoposide, a topoisomerase II (TopoII) poison –, and on cellular and animal models. The topo II inhibitor, Etoposide, induces DNA double-strand breaks between the S and the G2/M phases of the cell cycle and is related to the post treatment occurence of the acutemyeloid leukaemia, which is showing a similar pattern of genetic changes as observed in the Infant Leukaemia (IFL) disease. Indeeed, the hallmark of the IFL and acute myeloid leukaemia is the formation of MLL gene rearrangements (MLLr) via TopoII poisoning, leading to fusion genes and eventually acute leukaemia by global (epi)genetic dysregulation. Current knowledge supports the possibility that MLL-rearrangment in infant leukaemia is caused by transplacental exposure to topo2 poisons. Although it is considered unusual for a pregnant woman to be directly exposed to drugs such as etoposide, other compounds presents in the environment may exert similar effects, and this is considered toxicologically relevant for risk assessment (Nanya M, 2015). This AOP condenses molecular, pathological, regulatory, clinical and epidemiological knowledge in a pragmatic framework with the aspiration of focussing on human specific hazard in the risk assessment process. This AOP enables to identify important gaps of knowledge relevant to risk assessment, including the specific embryonic target cell during the short and spatially restricted period of susceptibility and the role of (epi)genetic features modifying initiation and progression of the disease. Furthermore, this AOP informs on a potential integrated approach to testing and assessment (IATA) to address the risk caused by environmental chemicals in the future and represents a transparent and weight of evidence based tool to define the plausible causative mechanism necessary for the interpretation and integration of epidemiological studies in the process of risk assessment. This AOP was first developed by the EFSA PPR Panel as part of a Scientific Opinion and published in the EFSA Journal 2017;15(3):4691DOI: 10.2903/j.efsa.2017.4691. A copyright for figures and for most of the references included in this AOP was delt with in the EFSA Scientific Opinion. In addition, EFSA granted a research project for assessing in vitro and in vivo the potential genotoxic contribution of etoposide, Permethrin and Chlorpyrifos in human hematopoietic stem and progenitor cells (HSPCs) at different ontogeny stages, spanning from embryonic to adult HSPCs, with a special emphasis in their ability to induce MLL breaks/damage (Rodriguez et al. 2020)

Evidence for chemical initiation (Binding to (interferes with) topoisomerase II enzyme):
Etoposide is one of the most well studied topoisomerase II targeted agents. It stabilizes covalent topoisomerase II-cleaved DNA complexes (ie cleavage complexes) by interacting at the enzyme-DNA interface in a noncovalent manner (Smith et al. 2014).
Etoposide ( and its derivatives) stimulate DNA cleavage mediated by yeast topoisomerase II. As a result of etoposide action, high levels of topoisomerase II-associated DNA breaks accumulate in treated cells (Hande et al. 1998; Ross et al 1984; Wistelrman et al.2007).
Etoposide quinone induces DNA cleavage via an enzyme-mediated mechanism. Control reactions were conducted in the absence of enzyme or drug (DNA Control), in the presence of 30 μM etoposide quinone without enzyme (+EQ −hTIIβ), or in the presence of topoisomerase IIβ without drug (−EQ +hTIIβ). The quinone induced ∼4 times more enzyme-mediated DNA cleavage than did the parent drug. Furthermore, the potency of etoposide quinone was ∼2 times greater against topoisomerase IIβ than it was against topoisomerase IIα, and the drug reacted ∼2–4 times faster with the β isoform. Etoposide quinone induced a higher ratio of double- to single-stranded breaks than etoposide, and its activity was less dependent on ATP (Smith et al. 2014).
TOP2 isoforms covalently bound to genomic DNA in hESC after 15 min treatment with etoposide 1-100uM (Rodriguez et al.2020).

Regulatory relevance (Infant leukaemia):
Genotoxicity in general and carcinogenicity are apical endpoints in established regulatory guideline studies. TopoII poisoning has been listed as one of the potential mechanisms of genotoxicity and carcinogenicity in the ICH M7 guideline for human medicines. It is also known that some manifestations of genotoxicity in tests measuring chromosomal aberrations, micronuclei or DNA and chromosome damage (Comet assay) are partially due to double-strand breaks created by the disturbed action of TopoII enzymes.
The extended one generation test (OECD 443) includes a developmental immunotoxicity cohort. At present the cohort may identify post-natal effects of prenatal and neonatal exposures on the immune tissues and white blood cells population. However, each regulatory guideline study has potential limitations e.g. no specific parameters are in place to identify a pattern relevant to infant leukemia in humans in the extended one generation test, no treatment is occurring during the early in-utero development phase in the carcinogenicity studies and no considerations on the possible higher sensitivity of the HSC are in place for the genotoxicity assays.
Epidemiological evidence linking pesticide exposure to infant leukaemia, also suggests that pesticide exposure may have a greater impact on children than adults; though, almost all of the available evidence does not make a distinction between infant and childhood leukaemia. However, most epidemiological studies are limited because no specific pesticides have been directly associated with the risk of leukaemia, but rather the broad term “pesticide exposure” (Hernandez and Menendez 2016). In this perspective, this AOP would provide a regulatory relevant support for understanding the potential of a chemical to be involved in this toxicological pathway. It is however worth noting that IFL is not an animal disease and therefore the outcome of a chemically induced MLL translocation can likely only be tested at KE levels. In addition, MLL translocation is clearly a common node to alternative AOs not described in this AOP (chemotherapy induced leukaemia) and genotoxicity per se should be considered as adverse.

Overall assessment:
Direct studies in humans are difficult or impossible to conduct and one has to resort to surrogate in vitro or ex vivo studies or to animal models, which necessarily are associated with difficulties in interpretation and extrapolation. Thus, what is described in this overall assessment is based largely on inferences from analogous diseases using tool chemicals able to reproduce the biological basis of the disease (especially etoposide, a Topoisomerases II poison-caused acute leukaemia in children or adults) or from cellular and animal models. All cells have the two major forms of topoisomerases. Topoisomerases are able to alter the topological state of the DNA and toposisomerases are important targets for may chemoterapeutic agent and antibiotics (e.g. Fluoroquinolones). For examples, drugs that inhibit DNA topoisomerase II, such as doxorubicin and etoposide, can cause DNA damage.These agents prevent the DNA-resealing step which is normally catalyzed by topoisomerases. This AOP is mainly using etoposide for the KER empirical support as only for this agent an indirect link between MLL translocation and secondary leukaemia in cancer patients exist and the sequence of KEs (including the MIE) can be used to support an AOP specific for the AO i.e. Infant Leukaemia. Consequently, the biological plausibility for the KERs is considered high only for the initial step but is only moderate for the final step because of the uncertainties associated with lack of knowledge in the final step of the disease and lack of appropiate models able to fully recapitualte the disease. The empirical support for the KERs is overall considered moderate, as the relevant data only exist for etoposide and evidence are mainly indirect and based on the evidence from the therapy associated acute myeloid leukaemia.
1. Concordance of dose-response relationship
The only study in mice (Nanya et al 2016; conducted following in-utero exposure)) has shown that the dose of 0.5 mg/kg etoposide (day 13.5 of pregnancy) does not result in measurable etoposide concentration in foetal liver hematopoietic stem cells (HSCs) whereas the dose of 10 mg/kg leads to a maximal concentration of 5 µM. A statistically significant increase in double strand break (DSBs) and MLL translocation was observed at a dose of 1 mg/kg, which would result in a concentration of 0.5 µM by linear extrapolation. In treatment-related acute human myeloid leukaemia, various treatment schedules in adults and children give rise to etoposide concentrations between (roughly) <1 µM (through to >150 µM (peak). There are no adequate experimental systems to study dose-response and response-response relationships across MIE, KEs and AO in a single model.
2. Temporal concordance among the MIE, KEs and AO
There are no serious doubts about temporal concordance among MIE, KEs and AO. It is very difficult to see any other sequence of events (among this AOP), which would bring the AO into effect. Another matter is that it has never been shown in human pregnancy (or will be reliably or robustly demonstrated in the foreseeable future). In this respect, it is difficult to envisage whether epidemiological studies that are possible in humans, would ever be able to demonstrate the link without a direct biomarker for the MIE and KE2. Available experimental models (Sanjuan-Pla et al 2015) are in conformation with this AOP, except that in the experimental in vivo models, a very protracted appearance of leukaemia is not in line with a very short latency of infant leukaemia in human.
It is obvious that there exists a vast gap between wide exposure to potential Topo II poisons and the rarity of infant leukaemia. On the basis of studies in human adult and childhood leukemias, there are a large number of genetic, epigenetic and host factors potentially modifying the link between Topo II poisons and leukaemia. Because of the rarity of the disease, it is difficult to envisage an even partial proofing these factors as of importance for the infant leukaemia.
Response-Response and Temporality Concordance for the model compound etoposide
Concentration of etoposide | KE1 DNA DSB consequent to topo II inhibition | KE2 MLL chromosomal rearrangement | AO Infant leukaemia
0.01 – 0.1 µM, in vitro(TopII enzymes and cells in culture) | +++ (DNA damage response in various cells) | - |
0.1 – 1 µM, in vitro cell cultures | +++ (haematopoietic progenitor and stem cells) | + |
0.5-5 µM, ex vivo, mouse fetal liver HSC concentration1 | +++ (inference from MLL cleavage) | + (only MLL cleavage) | - (no leukemia development)
max 5 µM, ex vivo, mouse fetal liver HSC concentration1 | +++ (inference from MLL cleavage) | + MLL fusions detected only in DNA repair deficient mice | - (no leukemia development)
Max >150 µM, plasma concs in etoposide-treated patients2 | +++ (inference from MLL cleavage) | ++ MLL-AF43 fusion gene and protein | + treatment-related acute leukaemia
1a range of concentrations is linearly extrapolated on the basis of the concentration of 5 µM after the dose of 10 mg/kg.
2plasma concentration of etoposide cannot be directly extrapolated to the concentration at the active site. Probably the actual active cellular concentrations of etoposide is much lower, perhaps 10 % or less of the plasma concentration.
3 MLL-AF4: Mixed lineage leukaemia gene with chromosomal translocation t(4;11)(q21;q23)
3. Strength, consistency of the experimental evidence, and specificity of association of AO and MIE
Chapter1.
Regarding the treatment-related acute myeloid leukaemia, strength, consistency and specificity of association of AO and MIE is strong, because only etoposide have strong evidence for causing acute leukaemia in human via the general process of the AOP described here. Evidence supporting the causal relationship between etoposide-induced TopoII inhibition, DSB and the MLL rearrangement leading to the fusion gene is also strong regarding treatment-related acute leukaemia. However, the evidence as such is indirect as it is occuring in an adult population and not following in-utero exposure and consequently; therefore, lacking a model able to reproduce the full IFL disease pattern, the overall biological plausibility is considered moderate and the empirical support is also moderate. The bioflavonoid-rich diet in pregnant women has been suggested to initiate infant leukaemia by an analogous causality between inhibition of TopoII enzymes in the target sensitive cells i.e. HSPC and creation of the fusion gene. However, there is no direct evidence in humans and it is also difficult or impossible to study. Power of epidemiological studies is relatively weak in the case of a very rare disease and case-control or spatio-temporal cluster studies have barely suggested a causal relationship between exposures and disease. Although the empirical support for the chemical stressor etoposide and the metabolite etoposide quinone should be considered strong, this still remains a limitation for the overall strenght of the weight of evidence for the empirical support. However, the biological plausibility linking topoII poisons to MLL rearrangements, when occuring in the appropiate cell population ie. prehematopoietic stem cell, is strong. Although direct observations on the initial MIE in infant leukaemia are not possible, there is a lot of inferential evidence from animal and in vitro cellular studies suggesting that infant leukaemia recapitulates, at least at an apparent process level, the treatment-related adult leukaemia. It is important to recognize that in the therapy-related AML this has been clearly demonstrated with abnormalities affecting MLL locus. Chlorpyrifos is reported to be a Topo II poison and to induce MLL translocation in the human liver haematopoietic stem cells (Lu et al. 2015). However, it is probable that the dose dependence of the formation of DSBs and fusion genes is linear only in a very restricted “window” of dose range. In addition, the effect described by Lu et al. 2015 (induction of MLL translocations through caspase 3-dependent genomic instability and Topoisomerase II inhibition in human fetal liver hematopoietic stem cells) was not reproduced by Rodriguez et al. 2020. Considering the rarity of IFL and the common exposure to Topo II poisons like bioflavonoids, specificity is therefore low. However, this consideration is limited by lack of experimental studies conducted with other than anticancer drugs on the sensitive target cells .e. the liver haematopoietic stem cell. Exposure to etoposide is directly linked to DSB, which is directly linked to MLL translocation, which is only indirectly linked to secondary myeloid leukemia in cancer patients; as the MIE and first two KEs have more empirical evidence to support their relationship. There is also empirical evidence that exposure to topo II inhibitors increases the incidence of MLL. The strengths of these relationships would not be diminished by the fact that what happens once the MLL is formed would be more complicated and less established if the MLL is occurring in the foetus.

Domain of applicability:
DNA topoisomerases are key ubiquitous enzymes at all levels of living organisms. Important differences in sensitivity to topoisomerases inhibition might exist among different cell types and hematopoietic stem and progenitor cells can be a sensitive target during a critical developmental period. Foetuses and newborns show that both the baseline and chemically induced micronuclei frequencies are higher in the foetus and infant than in adults.
The available evidence do not allow for evaluating whether any significant difference occurs among cell types or species in regard to the KE event " MLL chromosomal translocation". Fetal liver hematopoietic stem cells are more susceptible to the model chemical etoposide than maternal bone marrow mononuclear cells and this has been also observed in mouse.
The AO "infant lekaemia" is a pediatric leukaemia and in animals the disease is not known and the artificial reproduction of the disease in animal models have limitations.

Essentiality of the key events:
In line with the defining question, essentiality for this AOP is moderate. However, the actual knowledge of the IFL is supporting the evidence that IFL is a “single hit” developmental disease and MLL translocation is an essential KE based on the probability linking MLL translocation and the occurrence of the disease. Based on this the overall essentiality can be considered moderate to strong.
Essentiality of the KEs; WoE analysis
Support for Essentiality of KEs | Defining Question Are downstream KEs and/or the AO prevented if an upstream KE is blocked? | High (Strong) | Moderate | Low(Weak)
Direct evidence from specifically designed experimental studies illustrating essentiality for at least one of the important KEs (e.g. stop/reversibility studies, antagonism, knock out models, etc.) | Indirect evidence that sufficient modification of an expected modulating factor attenuates or augments a KE leading to increase in KE down or AO | No or contradictory experimental evidence of the essentiality of any of the KEs
MIE Binding to (interfers with) topoisomerase II enzyme | MODERATE | Although there are no direct experimental studies to demonstrate that blocking action of TopoII poisons would prevent the AOP, there are considerable evidence for the relationship between the concentration of etoposide and the formation of the MLL rearrangements in human (pre)haematopoietic progenitor/stem cells, which strongly suggest the essentiality of TopoII inhibition (e.g. Bueno et al 2009; Nanya et al 2015). In addition, chemical-induced DNA breakpoints are associated with predicted Topo II cleavage sites (ie MLL), supporting an essential role for TOPO II mediate breakage (Hernandez and Menendez 2016; Montecucco et al 2015). In human patients, therapy-related acute leukaemia characterized by MLL rearrangement is predominantly associated with etoposide treatment (Super et al. 1993)
KE1 DNA-DSB | STRONG | Topisomerases are nuclear enzymes taht play essential role in DNA replication, transcription, chromosome segregation and recombination. All cells have the type I and type II enzymes. Etoposide, a Topo II inhibitor, kills cells by inhibiting the enzyme to ligate DNA (Smith 2014), which leads to the accumulation of DNA-DSBs. DNA-DSBs are indeed critical lesions resulting in a wide variety of genetic alterations including traslocations (Shirvastav 2008). Persistent or incorrectely repaired DSBs can results in chromosome loss, deletion, translocation, or fusion, which can lead to carcinogenesis (Raynard 2017)
KE2 MLL chromosomal translocation | MODERATE. | Growing scientific evidence, including the stable genome of the patients, suggests that infant leukaemia originates from one “big-hit” occurring during a critical developmental window of stem cell vulnerability (Andersson et al 2013; Sanjuan-Pla et al 2015; Greaves 2015). Therefore, the totality of evidence suggests the essential role of the formation of MLL-partner fusion gene and product in causing pleiotropic effects in the affected cell and directing it to the obligatory pathway to the adverse outcome of Infant leukaemia. The MLL-AF4 fusion gene is present in bone marrow mesenchymal stem cells in infant leukaemia patients, but not in patients of childhood leukaemia, suggesting that the origin of the fusion gene is probably prehaematopoietic and essential for development of IFL (Menendez et al 2009). TopoII ‘poisons’ etoposide and bioflavonoids (and some other chemicals) promote MLL rearrangements in in vitro prenatal cells or in utero. There are in vitro cellular and n vivo xenograph studies demonstrating that upon inhibiting signalling pathways from the fusion product on, cells can resume differentiation or clonal expansion of fusion gene-carrying cells is prevented (Benito et al 2015; Buechele et al 2015; Chen and Armstrong 2015). However, in absence of a relevant in vivo experimental model these findings are suggestive but not yet totally convincing. Many fusion protein have been shown to recruit disruptor of telomeric silencing 1-like (DOT1L). Although DOT1L is not genetically altered in the disease per se its mislocated enzymatic activity is a direct consequence of the chromosomal translocation. The enzymatic activity of DOT1L is critical to the occurence of MLL because methyltransferases-deficient DOT1L is capable of suppressinggrowth of MLL rearranged cells. A small-molecule inhibitor of DOT-1L inhibits cellular H3K79 methylation, blocks leukaemogenic gene expression, and selectivity kills cultured cells bearing MLL-translocation (Chen and Amstrong 2015). Animal models expressing MLL-AF4 fusion gene exist(Chen et al., 2006; Metzler et al., 2006; Krivtsov et al., 2008; Bursen et al., 2008; Tamai et al., 2011) . Leukaemia is ultimately developed the models though latency is protracted (Sanjuan-Pla et al., 2015). Expression of the MLL-AF4 (or its reciprocal) fusion gene in these models is capable of triggering leukaemia, but it is unknown whether facilitating or additional changes are required during the long latency in the mouse. The MLL-AF4 knock-in mouse developed leukaemia only after a prolonged latency (Chen et al., 2006), thus not recapitulating the ‘pathognomonic’ feature of infant leukaemia. Other animal models have been developed with similar results (see Sanjuan-Pla et al., 2015). Lin et al. (2016) designed a fusion gene between human MLL and murine af4 and demonstrated that it could transform–via retroviral transduction–human CD34+ cells to generate pro-B-ALL with all the characteristic features of the MLL-AF4 infant leukaemia.

Weight of evidence:
Biological plausibility.
The biological plausibility for this AOP is overall moderate. The relationship between Topo II inhibition, DNA double strand breaks, MLL chromosomal translocation and infant leukaemia is well established. Although this pathway is reproducible in chemotherapy-induced acute myelod leukaemia in patients following treatment with etoposide, a known Topo II poison, direct evidence for IFL is not available
1 Support for Biological Plausibility of KERs | Defining Question | High (Strong) | Moderate | low (weak)
Is there a mechanistic (i.e. structural or functional) relationship between KEup and KE down consistent with established biological knowledge? | Extensive understanding of the KER based on extensive previous documentation and broad acceptance. | The KER is plausible based on analogy to accepted biological relationship, but scientific understanding is not completely established. | There is empirical support for a statistical association between KES but the structural or functional relationship between them is not understood.
MIE to KE1 Binding to (interfers with) topoisomerase II enzymes, leads to DNA-DSB | STRONG | Rationale: Although type II topoisomerases are essential to cell proliferation and survival, they have a significant genotoxic potential consequent to the resulting (double) strand breaks following enzymes inhibition. Mis-repair of accumulated of DNA double strand breaks can result in chromosomal translocations which can persist in survived cells (Mc Clendon et al. 2009, Raynard 2017).
KE1 to KE2 DNA-DSB leads to MLL chromosomal translocation | STRONG | Rationale: Studies on identical twins and neonatal blood samples support the biological plausibility of this KER (Sanjuan-Pla et al 2015). Furthermore, a study in pregnant mice demonstrates that exposure of the foetus to etoposide causes DNA-DSB and MLL chromosomal translocation analogous to the human translocation except the principal fusion partner (Nanya et al 2015). Evidence from human prehaematopoietic/mesenchymal stem cells and foetal liver haematopoietic progenitor and stem cells strengthen the plausibility. Experimental evidence in these cell lines has demonstrated that etoposide, as a TopII poison, causes DSBs in MLL and partner genes, which leads to the formation of fusion genes and their products (SanjuanPla et al 2015). MLL translocation sites (breakpoint sequences) in the therapy-related leukaemia fall within a few base pairs of etoposide-induced enzyme-mediated DNA cleavage site. Although rearrangements associated with infant leukaemias are often more complex than those observed in treatment-related leukaemias, many are nevertheless associated with stable TopII-mediated DNA cut sites (Cowell and Austin 2012; Pendleton et al 2014)
KE2 to AO MLL chromosomal translocation leads to Infant leukaemia | MODERATE | Rationale: The basic processes underlying overt leukaemia development are well understood and accepted. There is a general understanding of the molecular and epigenetic mechanisms leading to differentiation blockage and clonal expansion and there is evidence that the principal MLL-fusion genes and proteins harbour the necessary properties to execute the pathways associated with differentiation blockage and clonal expansion (Benito et al 2015; Chen and Armstrong 2015; Chen et al 2015).However, due to the complexity of the AO, the biological plausible link can only be indirectly established using the cancer therapy acute leukaemia following treatment with etoposide as a model.
Empirical support
The overall empirical support, using the chemical tool etoposide, is moderate. In vivo and, mainly in-vitro, experiments exist but they are lacking a clear dose or concentration response relationship. In addition, only one chemical, etoposide, is considered for the empirical support.
3 Empirical support for KERs | Defining Question Does the empirical evidence support that a change in the KEup leads to an appropriate change in the KE down? Does KEup occur at lower doses and earlier time points than KE down and is the incidence of KEup higher than that for KE down? Are inconsistencies in empirical support cross taxa, species and stressors that don’t align with expected pattern of hypothesized AOP? | High (Strong) | Moderate | Low(Weak)
Multiple studies showing dependent change in both exposure to a wide range of specific stressors (extensive evidence for temporal, dose-response and incidence concordance) and no or few critical data gaps or conflicting data. | Demonstrated dependent change in both events following exposure to a small number of specific stressors and some evidence inconsistent with expected pattern that can be explained by factors such as experimental design, technical considerations, differences among laboratories, etc. | Limited or no studies reporting dependent change in both events following exposure to a specific stressor (ie endpoints never measured in the same study or not at all); and/or significant inconsistencies in empirical support across taxa and species that don’t align with expected pattern for hypothesized AOP
MIE to KE 1 Binding to (interfers with) topoisomerase II leads to DNA DSB. | STRONG | Rationale: Experimental evidence in pre-hematopoietic/mesenchymal cell lines has demonstrated that etoposide as a TopII poison causes DSBs in MLL and partner genes, which leads to the formation of fusion genes and their products (SanjuanPla et al 2015). In standard eukariotic cell models, production of DNA DSB is the expected outcome following treatment with Topo II poisons chemoterapeutic or antibiotic agents.
KE1 to KE2 DNA-DSB leads to MLL chromosomal translocation | MODERATE | Rationale: Evidence comes from in vitro studies in appropriate human cells and from an in vivo/ex vivo study in pregnant mice; the stressor has been etoposide in most of the experiments (Libura et al 2005; Whitmarsh et al 2003; Lovett et al 201, Nanya et al 2015). Some evidence to back this KER comes from in vitro studies with bioflavonoids, especially quercetin, genistein and kaempferol (Barjesteh et al 2007).
KE2 to AO MLL chromosomal translocation leads to Infant leukaemia | MODERATE | Rationale: There are a number of factors and pathways linking the fusion products with differentiation blockage and clonal expansion (Marschalek 2010; Sanjuan-Pla et al 2015). MLL encodes a protein homologous to the Drosophila trithorax gene, which has relevant functions in embryogenesis and haematopoiesis (Ernest et al 2004, Hess et al 1997). Studies with MLL-AF4, MLL-AF9 (t(9;11)(p22;q23)) and MLL-ENL (t(11;19)(q23;p13.3)) (Barabe et al 2007; Mulloy et al 2008) have clearly demonstrated how MLL chromosomal rearrangements block differentiation and enhance clonal expansion There are several animal models, in which MLL-rearranged fusion genes have been expressed and leukaemia developed (Chen et al 2006; Metzler et al 006; Krivtsov et al 2008; Bursen et al 2008; Tamai et al 2011). Engineered human hematopoietic stem and progenitor cell carrying an MLL rearrangement showed that a subset of cells persisted over time and demonstrated a higher clonogenic potential in colony forming assay (Breese et al. 2015). Cells engineered to carry MLL-AF9 and MLL-ENL fusions demonstrated leukaemogenicity especially after ex vivo and repeated transplantation (Buechele et al 2015).
Uncertainties and Inconsistencies
- Evidence of the MIE is difficult to obtain in humans and one has to resort to in vitro cellular systems, which may be inadequate to take into consideration the potential effects of microenvironments, rapidly changing developmental stages and facilitating and modifying factors like the one occuring in early phase of development
-
A prerequisite for the specific outcome, i.e. creation of chromosomal rearrangement, is that TopoII inhibition has to occur in an especially vulnerable and correct hot spot in the MLL locus; however, details of this process and how it happens are not clear.
-
Etoposide does induce a large number of MLL rearrangements, most of them occur within non-coding regions, therefore not eliciting any direct oncogenic consequence. A MLL-AF4 in frame fusion is a rare event that needs to occur in a target cell within a relatively small and spatially restricted cell population during the appropriate, epigenetically plastic, developmental window; thus it may be difficult to empirically support this process.
-
Dose-response relationships between etoposide and treatment-related leukaemia are difficult to unravel, but risk of leukaemia seems to increase with larger total exposure to etoposide. However, comparison of exposures or kinetics of etoposide between leukaemia patients and non-leukemic treated subjects did not reveal any significant differences (Relling et al 1998). Also, it is not known whether the etoposide (or metabolite) concentrations during the treatment are of significance. In child and adult chemotherapy, concentrations are extremely variable between individuals; the lowest through plasma concentrations of etoposide have been of the order of 1 µM and peak concentrations very much higher. For example, in a study of Relling et al (1998), the maximum plasma concentration of etoposide was about 90 µM and that of etoposide catechol about 100-times less, below 1 µM. In another high dose chemotherapy study (Stremetzne et al 1997), the etoposide concentration was 170 µM and that of the catechol metabolite 5.8 µM maximally. However, it is not straightforward to juxtapose plasma concentrations and the tissue or cell concentration which TopoII enzyme ’sees’. Penetration of etoposide or its metabolite through plasma membrane is probably rather slow and it has been shown that the brain cancer tissue (metastasis or glioma) to plasma ratio for etoposide is only 0.1 (Pitz et al 2011). Blood-brain barrier is not necessarily a good model for cross-membrane distribution, but may give some idea about the general distributional behaviour of a drug. Even if the active target concentration of etoposide is only 10 % of the plasma concentration, it is still in the same range as the effective concentrations in cellular studies (see above). A final note on relevant concentrations: etoposide concentrations resulting in DSB and fusion gene are probably within a relatively restricted range. The concentration resulting in a proper fusion gene should be in a range which gives rise to a partially repaired insult and cells bypassing death and accumulating the abnormality.
- Animal models are a possibility (e.g. Nanya et al 2015), but are naturally prone to species-specific factors.
- An important problem is to provide a convincing and experimentally justified explanation for the dilemma between the rarity of disease in the face of pervasive exposure to topoII inhibitors.
- The treatment-related AML apparently is a true surrogate for the infant leukaemia, at least mechanistically. Is it only because of etoposide as a principal chemical intiator has provided many crucial findings for understanding the infant leukaemia.
- The ‘poisoning’ of the TopoII-DNA cleavage complex has not been shown in the putative target cell, which is still not unequivocally identified.
- MLL-AF4 knock-in mice develop leukaemia only after a prolonged latency (e.g. Chen et al 2006), thus not recapitulating the ‘pathognomonic’ feature of infant leukaemia.
- The inability of available in vivo models to recapitulate the whole AOP process is due to a crucial factor which has not yet been found, or to model-specific peculiarities.
- In the face of the rarity of the disease, epidemiological studies especially concerning aetiology and risk factors are not powerful enough to provide robust answers. For instance, investigating the hypothesized relationship of bioflavonoids with infant leukaemia will have to consider the gap between the widespread intake of these phytochemicals and the very rare occurrence of the disease.
- The biology of the disease (i.e. IFL) and the experimental studies conducted with etoposide, indicate in-utero exposure of hematopoietic stem cells (HSC) as the most critical, if not essential, factor for the development of the AO . However, a clear comparative quantification in terms of dose response vs different time of exposure and cell systems is lacking.
- The very early embryonic structure and the liver haematopoietic stem cells in particular, are representing the target cell for this AOP. A clear understanding of a higher sensitivity of HSC vs, mature hematopoietic cells, particularly in the standard genotoxicity test battery (e.g. chromosome aberration, micronucleus test, mouse lymphoma test) is lacking and more chemicals and comparative assays should be tested to scientifically validate this cell system.
- The role of fusion partners in the process of leukaemogenesis has not been completely elucidated and is representing an important uncertainty for this AOP. Normally, all of them participate in chromatin modifying complex, for example, acting on the transcriptional regulation of target genes. The MLL fusion proteins are dysregulating this highly regulated process and probably different fusion partners are working in a distinct way with variable modulatory effect on signalling pathways in leukaemic cells. Recruitment of DOT1L or officially KMT4, a histone methyltransferase, seems to be a common feature of many oncogenic MLL fusion proteins, resulting in the over methylation and overexpression of several MLL target genes encoding for transcription factors involved in body patterning and hematopoiesis. It is indeed possible that an additional (epi)genetic KE would occur downstream to MLLtranslocation, but a better understanding of the role of fusion partners in the process of leukaemogenesis would be necessary before adding it and at the moment this should be considered as a knowledge gap for this AOP.
- On the basis of studies in human adult and paediatric leukaemia, there is a large number of genetic, epigenetic and host factors potentially modifying the link between various chemical exposures and leukaemia. Because of the rarity of the disease, it is difficult to envisage, even partially, aetiological factors as of importance for the infant leukaemia.​
- Transcription activator-like effector nuclease (TALEN)-mediated genome editing was used to generate endogenous MLL-AF9 and MLL-ENL oncogenes in primary human HSPCs derived from human umbilical cord plasma (Buechele et al., 2015). Engineered HSPCs displayed altered in vitro growth potential and induced acute leukaemias following transplantation in immunocompromised mice at a mean latency of 16 weeks.​

Quantitative considerations:
The WOE analysis indicates that many KEs and KERs lack especially experimental evidence, but overall the analysis supports the qualitative AOP. The strong element in the development of the qualitative AOP is the biological plausibility of the overall pathway that it can partially be based on studies in human treatment-related disease recapitulating many crucial features of the infant leukaemia. The lack of sufficient experimental data and uncertainties in quantitative information from treatment-related acute leukaemia makes it problematic to build convincing dose (concentration)-response and response-response relationships and to identify possible practical thresholds for stressors. The MIE is expected to show a dose response relationship to a certain extent. However, it is probable that the dose dependence of the formation of DSBs and fusion genes is linear only in a very restricted “window”. In too-low concentrations the outcome of the stressor is a successful repair of the break, in too-high concentrations the outcome is cell death. It should be kept in mind additionally that the quantification of dose-responses should also consider the different sensitivity of cell systems that should be also representative of the specific time-window of exposure (i.e. in-utero).
The most pressing future need is an adequate and robust experimental model system, able to recapitulate the KEs included in this AOP, for the evaluation of relationships between doses, concentrations and responses within a temporal framework of the AOP.

Potential applications:
Applicability of the AOP
The proposed AO is strictly life stage-dependent, being linked with in utero exposure and early embryogenesis. However, the surrogate disease (i.e. chemotherapy-related acute leukaemia) is not life stage restricted as well as the genotoxic hazard is not expected to be life stage related.
Potential regulatory applications of the AOP
This AOP was initiated with the intention to use an epidemiologically proposed human health outcome as AO and build back an AOP leading to this. Infant childhood leukaemia is a human disease and consequently apical regulatory endpoints can only explore the hazard by means of surrogate testing. These include carcinogenesis assays and blood cell analyses in the in vivo toxicology assessment. Considering the unique biology of this AO, these tests show some technical limitations and also the sensitivity and specificity of the available tests for the AO is limited. Additionally, experimental animal models replicating the AO are limited. Technical limitations of the standard regulatory tests include: Standard carcinogenesis studies do not include an early in-utero exposure time, blood cell analysis is not a standard requirement in the extended multi-generation reproductive toxicity study and no cancer-related endpoints are included in this study. In addition, considering the rarity and the complexity of the disease, the sensitivity and specificity of these tests to capture this hazard is likely to represent a big hurdle and the regulatory tests are unlikely to represent the best way to explore this AO.
This AOP is however indicating that the MIE and the KE1 can be measured in scientific validated test assays.
With these premises, the authors support the use of this AOP during the process of assessment of epidemiological studies and the use of the AOP framework to support the biological plausibility of the effects observed in the epidemiological studies when experimental and toxicological studies are indicative that the AOP is affected and this should guide on which additional studies should be performed, if the case, to integrate the AOP framework into the MOA framework for specific chemical entities.
In addition, this AOP should serve in guiding testing strategy. This include the exploration of Topo II poison characteristics of a chemical and, if the genotoxicity standard regulatory testing battery is negative, considerations should be made on the sensitivity of the cell system used in the assay (i.e.liver HSPC).

References:
Andersson AK, Ma J, Wang J, et al. The landscape of somatic mutations in infant MLL-rearranged acute lymphoblastic leukemias. Nat Genet 2015 Apr;47(4):330-337. doi: 10.1038/ng.3230.
Buechele C, Breese EH, Schneidawind D, Lin CH, Jeong J, Duque-Afonso J, Wong SH, Smith KS, Negrin RS, Porteus M, Cleary ML. MLL leukemia induction by genome editing of human CD34+ hematopoietic cells. Blood 2015 Oct 1;126(14):1683-1694. doi: 10.1182/blood-2015-05-646398.
Bueno C, Catalina P, Melen GJ, Montes R, Sanchez L, Ligero G, Garcia-Perez JL, Menendez P. Etoposide induces MLL rearrangements and other chromosomal abnormalities in human embryonic stem cells. Carcinogenesis 2009; 30(9): 1628-1637. doi: 10.1093/carcin/bgp169.
Bursen A, Schwabe K, Ruster B, et al. The AF4.MLL fusion protein is capable of inducing ALL in mice without requirement of MLL.AF4. Blood. 2010;115(17):3570-3579.
Chen C-W, Armstrong SA. Targeting DOT1L and HOX gene expression in MLL-rearranged leukemia and beyond. Exp Hematol 2015; 43: 673-684.
Chen W, Li Q, Hudson WA, Kumar A, Kirchhof N, Kersey JH. A murine Mll-AF4 knock-in model results in lymphoid and myeloid deregulation and hematologic malignancy. Blood. 2006; 108(2):669–77. doi: 10.1182/blood-2005-08-3498
Dobbins SE1, Sherborne AL, Ma YP, Bardini M, Biondi A, Cazzaniga G, Lloyd A, Chubb D, Greaves MF, Houlston RS. The silent mutational landscape of infant MLL-AF4 pro-B acute lymphoblastic leukemia. Genes Chromosomes Cancer 2013 Oct;52(10):954-60. doi: 10.1002/gcc.22090. Epub 2013 Jul 26.
Ferreira JD, Couto AC, Pombo-de-Oliveira MS, Koifman S; Brazilian Collaborative Study Group of Infant Acute Leukemia. In utero pesticide exposure and leukemia in Brazilian children < 2 years of age. Environ Health Perspect 2013 Feb;121(2):269-75. doi: 10.1289/ehp.1103942.
Ford AM, Ridge SA, Cabrera ME, Mahmoud H, Steel CM, Chan LC, et al. In utero rearrangements in the trithorax-related oncogene in infant leukaemias. Nature. 1993;363(6427):358–60. Epub 1993/05/27. pmid:8497319.
Gale KB, Ford AM, Repp R, Borkhardt A, Keller C, Eden OB, et al. Backtracking leukemia to birth: identification of clonotypic gene fusion sequences in neonatal blood spots. Proceedings of the National Academy of Sciences of the United States of America. 1997;94(25):13950–4. Epub 1998/02/12. pmid:9391133; PubMed Central PMCID: PMC28413.
Greaves M. When one mutation is all it takes. Cancer Cell 2015; 27(4): 433-434.
Jansen MW, Corral L, van der Velden VH, Panzer-Grumayer R, Schrappe M, Schrauder A et al. Immunobiological diversity in infant acute lymphoblastic leukemiais related to the occurence and type of MLL rearrangment. Leukemia 2007; 21(4): 633-641.
Joannides M, Grimwade D. Molecular biology of therapy-related leukaemias. Clin Transl Oncol 2010 Jan;12(1):8-14. doi: 10.1007/s12094-010-0460-5.
Joannides M, Mays AN, Mistry AR, Hasan SK, Reiter A, Wiemels JL, Felix CA, Coco FL, Osheroff N, Solomon E, Grimwade D. Molecular pathogenesis of secondary acute promyelocytic leukemia. Mediterr J Hematol Infect Dis 2011;3(1):e2011045. doi: 10.4084/MJHID.2011.045.
Krivtsov AV, Feng Z, Lemieux ME, et al. H3K79 methylation profiles define murine and human MLL-AF4 leukemias. Cancer Cell. 2008;14(5): 355-368.
Lin S, Luo RT, Ptasinska A, Kerry J, Assi SA, Wunderlich M, Imamura T, Kaberlein JJ, Rayes A, Althoff MJ, Anastasi J, O'Brien MM, Meetei AR, Milne TA, Bonifer C, Mulloy JC, Thirman MJ. Instructive Role of MLL-Fusion Proteins Revealed by a Model of t(4;11) Pro-B Acute Lymphoblastic Leukemia. Cancer Cell. 2016 Nov 14;30(5):737-749. doi: 10.1016/j.ccell.2016.10.008.
Menendez P, Catalina P, Rodriguez R, Melen GJ, Bueno C, Arriero M, Garcia-Sanchez F, Lassaletta A, Garcia-Sanz R, Garcia-Castro J. Bone marrow mesenchymal stem cells from infants with MLL-AF4+ acute leukemia harbor and express the MLL-AF4 fusion gene. J Exp Med 2009 Dec 21;206(13):3131-41. doi: 10.1084/jem.20091050.
Metzler M, Forster A, Pannell R, et al. A conditional model of MLL-AF4 B-cell tumourigenesis using invertor technology. Oncogene. 2006;25(22):3093-3103.
Mondrala S, Eastmond DA. Topoisomerase II inhibition by the bioactivated benzene metabolite hydroquinone involves multiple mechanisms. Chem Biol Interact. 2010 Mar 19;184(1-2):259-68. doi: 10.1016/j.cbi.2009.12.023. Epub 2009 Dec 23. PMID: 20034485.
Nanya M,Masaki Sato,Kousuke Tanimoto,Minoru Tozuka,Shuki Mizutani ,Masatoshi Takagi .Published: December 11, 2015 https://doi.org/10.1371/journal.pone.0144540. Dysregulation of the DNA damage response and KMT2A rearrangment in fetal liver hematopoietic cells.
Pombo-de-Oliveira MS, Koifman S; Brazilian Collaborative Study Group of Infant Acute Leukemia. Infant acute leukemia and maternal exposures during pregnancy. Cancer Epidemiol Biomarkers Prev 2006 Dec;15(12):2336-41.
Raynard S., Niu H., Sung P. 2017. DNA double-strand break processing: the biginning of the end. genes & development 22: 2903-2907.
Relling MV, Yanishevski Y, Nemec J, Evans WE, Boyett JM, Behm FG, Pui CH.Etoposide and antimetabolite pharmacology in patients who develop secondary acute myeloid leukemia. Leukemia. 1998 Mar;12(3):346-52.
Rodríguez‐Cortez, V C, Menéndez, P, 2020. Genotoxicity of permethrin and clorpyriphos on human stem and progenitor cells at different ontogeny stages: implications in leukaemia development. EFSA supporting publication 2020: 17( 5): EN‐1866. 35 pp. doi: 10.2903/sp.efsa.2020.EN‐18
Sam TN, Kersey JH, Linabery AM, Johnson KJ, Heerema NA, Hilden JM, et al. MLL gene rearrangements in infant leukaemia vary with age at diagnosis and selected demographic factors: a Children’s Oncology Group (COG) study. Pediatr Blood cancer. 2012; 58 (6): 836-839.
Sanjuan-Pla A, Bueno C, Prieto C, Acha P, Stam RW, Marschalek R, Menendez P. Revisiting the biology of infant t(4;11)/MLL-AF4+ B-cell acute lymphoblastic leukemia. Blood 2015; 126(25): 2676-2685 DOI 10.1182/blood-2015-09-667378.
Smith NA, Byl LAW, Mercer SL, Deweese JE and Osheroff N. 2014. Etoposide quinone is a covalent poison of human topoisomerase II beta. biochemistry. 53, 3229-3236.
Stremetzne S, Jaehde U, Kasper R, Beyer J, Siegert W, Schunack W. Considerable plasma levels of a cytotoxic etoposide metabolite in patients undergoing high-dose chemotherapy. European Journal of Cancer 1997 May;33(6):978-9.
Tamai H, Miyake K, Takatori M, Miyake N, Yamaguchi H, Dan K, Shimada T, Inokuchi K. Activated K-Ras protein accelerates human MLL/AF4-induced leukemo-lymphomogenicity in a transgenic mouse model. Leukemia. 2011 May;25(5):888-91. doi: 10.1038/leu.2011.15.